Butanoate metabolism in Burkholderia vietnamiensis (strain G4 / LMG 22486) (Burkholderia cepacia (strain R1808))

Class: Lipid metabolism

Member: D-(-)-3-hydroxybutyrate oligomer hydrolase, gene Bcep1808_0779, UniProt A4JBY8, EC 3.1.1.22
  (3R)-hydroxybutanoate dimer + H2O = 2 (R)-3-hydroxybutanoate + H(+) [RHEA:10172]
  Location: Secreted
  Function: Participates in the degradation of poly-3-hydroxybutyrate (PHB). It works downstream of poly(3-hydroxybutyrate) depolymerase, hydrolyzing D(-)-3-hydroxybutyrate oligomers of various length (3HB-oligomers) into 3HB-monomers.
  Evidence for the pathway: by sequence model
